Carbon contribution of medium ingredients to riboflavin based on combined parallel 13C-labeled tracer studies using [13C2] glycine, [13C] formate, [13C5] glutamate, and [U13C] yeast extract
Metabolic flux analysis in Ashbya gossypii using 13C-labeled yeast extract: industrial riboflavin production under complex nutrient conditions. Susanne Katharina Schwechheimer, et al. Microb Cell Fact. 2018;17:162. PMC6190667, F8

Carbon contribution of medium ingredients to riboflavin based on combined parallel 13C-labeled tracer studies using [13C2] glycine, [13C] formate, [13C5] glutamate, and [U13C] yeast extract. Riboflavin was synthesized by A. gossypii B2 grown on complex medium with rapeseed oil. Riboflavin was obtained at the end of the growth phase of riboflavin producing A. gossypii after 144 h. Data are derived from positional 13C enrichment obtained from 13C NMR measurements (Table ), corrected for natural labeling and dilution effects through unlabeled pre-culture medium. Values denote carbon atoms and are normalized to 17 carbon atom influx into riboflavin. All values were multiplied by the number of carbon atoms of the reactants. Note that the model is simplified and cannot distinguish between carbon flux through e.g. gluconeogenesis or lower PP pathway as well as pyruvate dehydrogenase. Reaction between OAA/MAL and PEP/PYR pool is a lumped flux. Only reactions necessary for riboflavin biosynthesis were considered and all reactions represent net fluxes. Note that the conversion of citrate to isocitrate via aconitase most likely does not occur in the peroxisome []. 3PG, 3-phosphoplycerate; AcCoAP/M, peroxisomal/mitochondrial acetyl-CoA; AKG, α-ketoglutarate; ArP, 5-amino-6-ribitylamino-2,4(1H,3H)-pyrimidinedione; CH2-THF, 5,10-methylenetetrahydrofolate; CHO-THF, 10-formyltetrahydrofolate; FA, fatty acids (here: three C17.3 FA); FOR, formate; GAR, glycineamide ribonucleotide; GLU, glutamate; GLY, glycine; GLYINTR, intracellular glycine pool; GTP, guanosine triphosphate; PRA, 5-phosphoribosylamine; PYR, pyruvate; R5P, ribose 5-phosphate; Ru5P, ribulose 5-phosphate; RFV, riboflavin stored in the vacuole; SER, serine; THF, tetrahydrofolate; YE, yeast extract

Candidate Homo sapiens genes, from OCR of the figure and alias matching: GIP, MAL, FAP
